# CEP97
Type: protein
Organism: Homo sapiens
Identifier: Q8IW35
Protein name: Centrosomal protein of 97 kDa

Curated causal relations that act on it:
KCTD10 (BTB/POZ domain-containing adapter for CUL3-mediated RhoA degradation protein 3) destabilizes CEP97 by binding.
  Evidence (PMID 30404837; Homo sapiens, hTERT-RPE1 cell): Cullin-3-KCTD10-mediated CEP97 degradation promotes primary cilium formation. we identified the cullin-3-RBX1-KCTD10 complex as the E3 ligase that mediates CEP97 degradation and removal from the mother centriole.

Cullin 3-RBX1-Skp1 (complex: RBX1, SKP1, CUL3) destabilizes CEP97 by polyubiquitination.
  Evidence (PMID 30404837; Homo sapiens, hTERT-RPE1 cell): Cullin-3-KCTD10-mediated CEP97 degradation promotes primary cilium formation. we identified the cullin-3-RBX1-KCTD10 complex as the E3 ligase that mediates CEP97 degradation and removal from the mother centriole.